Organism: Chlorobium phaeobacteroides DSM 266
Source: RegPrecise 3
Regulator type: Transcription factor
Regulation mode: repressor
Size: 4 genes in 1 operons
Method: comparative genomics reconstruction; positions are relative to the first gene's start codon

Regulated operons:
Operon ompN-nikMN-nikQ-nikO
  Site: ATAGCAC-(13)-GTGCTAT at -62 (score 8.1)
  ompN (Cpha266_0487): Hypothetical outer membrane porin, nickel regulated
  nikMN (Cpha266_0486): Substrate-specific component NikM of nickel ECF transporter / Additional substrate-specific component NikN of nickel ECF transporter
  nikQ (Cpha266_0485): Transmembrane component NikQ of energizing module of nickel ECF transporter
  nikO (Cpha266_0484): ATPase component NikO of energizing module of nickel ECF transporter

Regulon: NikR regulon
Biological process: Nickel homeostasis
Effector: Nickel ion, (Ni2+)
Regulator family: NikR
Regulator locus tag: Cpha266_0488
Regulog: NikR - Chlorobiales
